Synthesis of Micro DEA2k and its adsorption of cfDNA to alleviate intestinal I/R injury
pH-responsive cationic polymer-functionalized poly-ε-caprolactone microspheres scavenge cell-free-DNA to alleviate intestinal ischemia/reperfusion injury by inhibiting M1 macrophage polarization. Hanbin Xie, et al. J Nanobiotechnology. 2025;23(NA). PMC11869592, F1

Schematic diagram of the synthesis of Micro DEA2k and its adsorption of cfDNA to alleviate intestinal I/R injury. After intraperitoneal injection of pH-responsive Micro DEA2k, it adsorbs cfDNA and inhibits M1 polarization of macrophages through the TLR9-NF-κB signaling pathway, resulting in reduced release of inflammatory cytokines and thereby alleviating intestinal injury and systemic inflammatory responses

Text mining of the figure suggests these Homo sapiens genes: PDZK1, SPEF1, FLT4, PKD2L1, IL6, TNF, TLR9, NFKB1
